Curated chemical-gene interactions, Comparative Toxicogenomics Database
Organism: Rattus norvegicus

The compound results in decreased expression of mRNA:
- Atm, Aurka, Brca2, Cdkn2a, Chek2, Esco1, Mad1l1, Rad17, Rad50, Rb1, Rbl2, Tp53 (PMID 26011634)
- Brca1, Mpg, Ogg1, Pms1, Pms2, Pold3, Rad1, Rad52, Rad9a (PMID 21659616)

The compound results in increased expression of protein:
- Aurkb, Cbx5, Cdk1, Cdkn1a, Cdkn2a, Incenp, Mki67, Tp53 (PMID 23411599)
- H2ax (PMID 26011634)

The compound affects the expression of mRNA:
- Aurkb, Brcc3, Chek1, Mad2l1, Plk1 (PMID 26011634)

The compound results in decreased activity of protein:
- Gsta2, Gsta3, Gstm1, Gstm2, Gstp1 (PMID 8620581)

The compound results in increased expression of mRNA:
- Bub1, Cdkn1a, Mdm2 (PMID 26011634)
- Klf6 (PMID 23411599)

The compound affects the expression of protein:
- Top2a, Ubd (PMID 26011634)

The compound results in increased cleavage of protein:
- Casp3 (PMID 26011634)

The compound results in increased phosphorylation of protein:
- Cdkn1a (PMID 26011634)

Effects on cell and tissue processes:
- the compound affects nucleus organization, in Liver (PMID 23411599)
- the compound affects positive regulation of apoptotic process, in Liver (PMID 23411599)
- the compound affects positive regulation of cell population proliferation, in Liver (PMID 23411599)
- the compound affects positive regulation of necrotic cell death, in Liver (PMID 23411599)

Compound: methyleugenol (MeSH C005223)
